Organism: Clostridium kluyveri (strain ATCC 8527 / DSM 555 / NBRC 12016 / NCIMB 10680 / K1)

Sub-pathway: 1-deoxy-D-xylulose 5-phosphate from D-glyceraldehyde 3-phosphate and pyruvate
Step 1 of 1: 1-deoxy-D-xylulose-5-phosphate synthase, gene dxs (CKL_1231), UniProt A5N7J2, EC 2.2.1.7
  D-glyceraldehyde 3-phosphate + pyruvate + H(+) = 1-deoxy-D-xylulose 5-phosphate + CO2 [RHEA:12605]
  Cofactors: Mg(2+), thiamine diphosphate
  Evidence for the pathway: by sequence model

Pathway: 1-deoxy-D-xylulose 5-phosphate biosynthesis (metabolic intermediate biosynthesis) in Clostridium kluyveri (strain ATCC 8527 / DSM 555 / NBRC 12016 / NCIMB 10680 / K1).
